(2E,4E,8Z,11Z)-tetradecatetraenoyl-CoA + NADPH + H(+) = (3E,8Z,11Z)-tetradecatrienoyl-CoA + NADP(+)
Rhea reaction RHEA:84575

Left side:
- (2E,4E,8Z,11Z)-tetradecatetraenoyl-CoA [(2E,4E,8Z,11Z)-tetradecatetraenoyl-CoA(4−)]: CHEBI:233798; formula C35H50N7O17P3S, charge -4; SMILES CC/C=C\C/C=C\CC/C=C/C=C/C(=O)SCCNC(=O)CCNC(=O)[C@H](O)C(C)(C)COP(=O)([O-])OP(=O)([O-])OC[C@H]1O[C@@H](n2cnc3c(N)ncnc32)[C@H](O)[C@@H]1OP(=O)([O-])[O-]
- NADPH [NADPH(4−)]: CHEBI:57783; formula C21H26N7O17P3, charge -4; SMILES NC(=O)C1=CN([C@@H]2O[C@H](COP(=O)([O-])OP(=O)([O-])OC[C@H]3O[C@@H](n4cnc5c(N)ncnc54)[C@H](OP(=O)([O-])[O-])[C@@H]3O)[C@@H](O)[C@H]2O)C=CC1
- H(+) [hydron]: CHEBI:15378; formula H, charge 1; SMILES [H+]
Right side:
- (3E,8Z,11Z)-tetradecatrienoyl-CoA [(3E,8Z,11Z)-tetradecatrienoyl-CoA(4−)]: CHEBI:233799; formula C35H52N7O17P3S, charge -4; SMILES CC/C=C\C/C=C\CCC/C=C/CC(=O)SCCNC(=O)CCNC(=O)[C@H](O)C(C)(C)COP(=O)([O-])OP(=O)([O-])OC[C@H]1O[C@@H](n2cnc3c(N)ncnc32)[C@H](O)[C@@H]1OP(=O)([O-])[O-]
- NADP(+) [NADP(3−)]: CHEBI:58349; formula C21H25N7O17P3, charge -3; SMILES NC(=O)c1ccc[n+]([C@@H]2O[C@H](COP(=O)([O-])OP(=O)([O-])OC[C@H]3O[C@@H](n4cnc5c(N)ncnc54)[C@H](OP(=O)([O-])[O-])[C@@H]3O)[C@@H](O)[C@H]2O)c1
Reaction SMILES (left to right): CC/C=C\C/C=C\CC/C=C/C=C/C(=O)SCCNC(=O)CCNC(=O)[C@H](O)C(C)(C)COP(=O)([O-])OP(=O)([O-])OC[C@H]1O[C@@H](N2C=NC3=C2N=CN=C3N)[C@H](O)[C@@H]1OP(=O)([O-])[O-].NC(=O)C1=CN([C@@H]2O[C@H](COP(=O)([O-])OP(=O)([O-])OC[C@H]3O[C@@H](N4C=NC5=C4N=CN=C5N)[C@H](OP(=O)([O-])[O-])[C@@H]3O)[C@@H](O)[C@H]2O)C=CC1.[H+]>>CC/C=C\C/C=C\CCC/C=C/CC(=O)SCCNC(=O)CCNC(=O)[C@H](O)C(C)(C)COP(=O)([O-])OP(=O)([O-])OC[C@H]1O[C@@H](N2C=NC3=C2N=CN=C3N)[C@H](O)[C@@H]1OP(=O)([O-])[O-].NC(=O)C1=CC=C[N+]([C@@H]2O[C@H](COP(=O)([O-])OP(=O)([O-])OC[C@H]3O[C@@H](N4C=NC5=C4N=CN=C5N)[C@H](OP(=O)([O-])[O-])[C@@H]3O)[C@@H](O)[C@H]2O)=C1
Status: preliminary, chemically balanced.
Comment: Inferred from experimental evidence in parent RHEA:45912.
Specific form of: a (2E,4E)-dienoyl-CoA + NADPH + H(+) = a 4,5-saturated-(3E)-enoyl-CoA + NADP(+) (RHEA:45912)

Enzymes curated in Swiss-Prot (3 proteins, 3 organisms):
- Homo sapiens (Human): DECR1, 2,4-dienoyl-CoA reductase [(3E)-enoyl-CoA-producing], mitochondrial (Q16698; physiological direction left-to-right; curator inference; PMID:15531764, PMID:26474213)
- Mus musculus (Mouse): Decr1, 2,4-dienoyl-CoA reductase [(3E)-enoyl-CoA-producing], mitochondrial (Q9CQ62; physiological direction left-to-right; by similarity)
- Rattus norvegicus (Rat): Decr1, 2,4-dienoyl-CoA reductase [(3E)-enoyl-CoA-producing], mitochondrial (Q64591; physiological direction left-to-right; by similarity)

Literature: PMID:10760462, PMID:26474213, PMID:35951481
